DPS1 (SGD:S000003941)
GO-CAM causal activity model. Organism: Saccharomyces cerevisiae S288C.

Annotated activities:
- DPS1 has RNA binding [direct assay: PMID 12888345]
- DPS1 has aspartate-tRNA ligase activity [direct assay: PMID 8263943]
- DPS1 has no recorded biological process [no data found: GO_REF:0000015]
Other statements:
- DPS1 (located in cytoplasm) [direct assay: PMID 16113655]
- DPS1 (located in nucleus) [direct assay: PMID 16113655]